MNXR195049: SARS coronavirus main proteinase

Reaction: Thr-Ser-Ala-Val-Leu-Gln + 4-nitroaniline = Thr-Ser-Ala-Val-Leu-Gln-4-nitroanilide + H2O
Not balanced or not checked.
EC numbers: 3.4.22.69 (SARS coronavirus main proteinase)

The same reaction in each source database:
- SABIO-RK 15643: H2O + Thr-Ser-Ala-Val-Leu-Gln-4-nitroanilide = 4-Nitroaniline + Thr-Ser-Ala-Val-Leu-Gln
